NAD(+) biosynthesis in Sinorhizobium fredii (strain NBRC 101917 / NGR234)

Class: Cofactor biosynthesis

Sub-pathway: nicotinate D-ribonucleotide from nicotinate
Step 1 of 1: Nicotinate phosphoribosyltransferase, gene pncB (NGR_c02120), UniProt C3MFW1, EC 6.3.4.21
  5-phospho-alpha-D-ribose 1-diphosphate + nicotinate + ATP + H2O = nicotinate beta-D-ribonucleotide + ADP + phosphate + diphosphate [RHEA:36163]
  Evidence for the pathway: by sequence model

Sub-pathway: quinolinate from iminoaspartate
Step 1 of 1: Quinolinate synthase, gene nadA (NGR_c08490), UniProt C3M8U4, EC 2.5.1.72
  iminosuccinate + dihydroxyacetone phosphate => quinolinate + phosphate + 2 H2O + H(+) [RHEA:25888]
  Cofactors: [4Fe-4S] cluster
  Location: Cytoplasm
  Function: Catalyzes the condensation of iminoaspartate with dihydroxyacetone phosphate to form quinolinate.
  Evidence for the pathway: by sequence model
